Curated chemical-gene interactions, Comparative Toxicogenomics Database
Organism: organism not stated

Effects on cell and tissue processes:
- the compound results in decreased cell population proliferation, in Breast, Cell Line, Tumor (PMID 21739938)

Compound: cinnamyl-3,4-dihydroxycyanocinnamate (MeSH C099255)
